MNXR201599: reaction in the MetaNetX namespace

Reaction: 5'-deoxyadenosine (MNXM1103313) + 5-C(alpha)-glycyl-dTMP in DNA (MNXM1563363) + A (MNXM35) + L-methionine (MNXM738804) = AH2 (MNXM1105763) + S-adenosyl-L-methionine (MNXM1363767) + 5-N(alpha)-glycyl-dTMP in DNA (MNXM1563361)
Not balanced or not checked.
Compounds:
- 5'-deoxyadenosine (MNXM1103313; chebi:17319), C10H13N5O3, charge 0, SMILES C[C@H]1O[C@@H](N2C=NC3=C2N=CN=C3N)[C@H](O)[C@@H]1O
- 5-C(alpha)-glycyl-dTMP in DNA (MNXM1563363; rheaG:18042)
- A (MNXM35; chebi:13193), H4*, charge 0, SMILES [H][*]([H])([H])[H]
- L-methionine (MNXM738804; chebi:57844), C5H11NO2S, charge 0, SMILES CSCC[C@H]([NH3+])C(=O)[O-]
- AH2 (MNXM1105763; chebi:17499), H4*, charge 0, SMILES [H][*]([H])([H])[H]
- S-adenosyl-L-methionine (MNXM1363767; chebi:59789), C15H23N6O5S, charge 1, SMILES C[S+](CC[C@H]([NH3+])C(=O)[O-])C[C@H]1O[C@@H](N2C=NC3=C2N=CN=C3N)[C@H](O)[C@@H]1O
- 5-N(alpha)-glycyl-dTMP in DNA (MNXM1563361; rheaG:18040)

The same reaction in each source database:
- Rhea 71551: 5-N(alpha)-glycyl-dTMP in DNA + AH2 + S-adenosyl-L-methionine = 5-C(alpha)-glycyl-dTMP in DNA + 5'-deoxyadenosine + L-methionine + A + H(+)
